Bis(beta-D-glucosyl) crocetin (cpd21109) in ModelSEED biochemistry

formula C32H44O14, charge 0, mass 652.0; SMILES CC(/C=C/C=C(\C)C(=O)O[C@@H]1O[C@H](CO)[C@@H](O)[C@H](O)[C@H]1O)=C\C=C\C=C(C)\C=C\C=C(/C)C(=O)O[C@@H]1O[C@H](CO)[C@@H](O)[C@H](O)[C@H]1O; InChIKey QBZWPZHDUZGTLS-IIDMIUPYSA-N

Synonyms: Crocetin diglucosyl ester; all-trans-crocetin di(beta-D-glucosyl) ester; bis[(2S,3R,4S,5S,6R)-3,4,5-trihydroxy-6-(hydroxymethyl)tetrahydro-2H-pyran-2-yl] (2E,4E,6E,8E,10E,12E,14E)-2,6,11,15-tetramethylhexadeca-2,4,6,8,10,12,14-heptaenedioate; crocetin di(beta-D-glucopyranosyl) ester; crocetin diglucosyl ester; dicrocin; trans-crocetin di(beta-D-glucosyl) ester

KEGG C19868; MetaCyc CPD-8667; ChEBI 62768

Formed in:
- UDP-glucose + beta-D-Glucosyl crocetin <=> UDP + Bis(beta-D-glucosyl) crocetin (rxn16602, EC 2.4.1.271)
- beta-D-Glucosyl crocetin + UDP-GLUCOSE <=> UDP + Bis(beta-D-glucosyl) crocetin (rxn24948, EC 2.4.1.271)
Consumed in:
- Bis(beta-D-glucosyl) crocetin + UDP-GLUCOSE <=> UDP + H+ + trans-Crocetin (beta-D-glucosyl) (beta-D-gentibiosyl) ester (rxn24949, EC 2.4.1.-)
- UDP-glucose + Bis(beta-D-glucosyl) crocetin <=> UDP + H+ + trans-Crocetin (beta-D-glucosyl) (beta-D-gentibiosyl) ester (rxn37358, EC 2.4.1.-, 2.4.1.330)